Regulon: mexT regulon
Organism: Pseudomonas aeruginosa PAO1
Source: Abasy Atlas
Regulator gene: PA2492, transcriptional regulator MexT

Activated targets (25):
- PA2486, hypothetical protein: strong evidence
- PA1942, hypothetical protein: strong evidence
- PA2812, ABC transporter ATP-binding protein: strong evidence
- PA2813, glutathione S-transferase: strong evidence
- PA2811, ABC transporter permease: strong evidence
- xenB (PA4356), xenobiotic reductase: strong evidence
- PA3205, hypothetical protein: strong evidence
- PA2759, hypothetical protein: strong evidence
- PA4881, hypothetical protein: strong evidence
- PA2491, oxidoreductase: strong evidence
- PA4623, hypothetical protein: strong evidence
- oprN (PA2495), Multidrug efflux outer membrane protein OprN: strong evidence
- PA4355, major facilitator superfamily transporter: strong evidence
- PA4354, hypothetical protein: strong evidence
- PA1970, hypothetical protein: strong evidence
- mexT (PA2492), transcriptional regulator MexT: strong evidence
- rhlI (PA3476), autoinducer synthesis protein RhlI: strong evidence
- pvdA (PA2386), L-ornithine N5-oxygenase: strong evidence
- PA1333, hypothetical protein: strong evidence
- PA3530, hypothetical protein: strong evidence
- mexF (PA2494), resistance-nodulation-cell division (RND) multidrug efflux transporter MexF: strong evidence
- mexE (PA2493), resistance-nodulation-cell division (RND) multidrug efflux membrane fusion protein MexE: strong evidence
- PA4141, hypothetical protein: strong evidence
- PA1744, hypothetical protein: strong evidence
- PA3229, hypothetical protein: strong evidence

Repressed targets (26):
- lldP (PA4770), L-lactate permease: strong evidence
- phnA (PA1001), anthranilate synthase component I: strong evidence
- phnB (PA1002), anthranilate synthase component II: strong evidence
- pscE (PA1718), type III export protein PscE: strong evidence
- PA4772, ferredoxin: strong evidence
- rhlA (PA3479), rhamnosyltransferase subunit A: strong evidence
- fabH (PA3333), 3-oxoacyl-ACP synthase: strong evidence
- pqsD (PA0999), 3-oxoacyl-ACP synthase: strong evidence
- pqsE (PA1000), quinolone signal response protein: strong evidence
- cbpD (PA0852), chitin-binding protein CbpD: strong evidence
- pqsA (PA0996), coenzyme A ligase: strong evidence
- pqsB (PA0997), PqsB protein: strong evidence
- pqsC (PA0998), PqsC protein: strong evidence
- hcnA (PA2193), hydrogen cyanide synthase HcnA: strong evidence
- hcnC (PA2195), hydrogen cyanide synthase HcnC: strong evidence
- hcnB (PA2194), hydrogen cyanide synthase HcnB: strong evidence
- exsA (PA1713), transcriptional regulator ExsA: strong evidence
- acpP2 (PA1869), acyl carrier protein: strong evidence
- oprD (PA0958), porin: strong evidence
- PA3331, cytochrome P450: strong evidence
- PA3332, hypothetical protein: strong evidence
- lasB (PA3724), elastase LasB: strong evidence
- clpP2 (PA3326), ATP-dependent Clp protease proteolytic subunit: strong evidence
- PA1658, hypothetical protein: strong evidence
- lldD (PA4771), L-lactate dehydrogenase: strong evidence
- PA1657, hypothetical protein: strong evidence
